SynGO synapse annotation of Rbp
GO-CAM causal activity model. Organism: Drosophila melanogaster.
Rationale: Using two specific antibodies and STED microscopy, it is shown that RIMBP localizes to active zones in drosophila NMJ. RIMBP tightly colocalizes with Bruchpilot, a well established marker for the active zone (Figure 1). Figure 2 provides two knockout controls for the c-terminal antibody. Due to the high sequence homology between fly RIMBP and mammalian RIMBP1 & 2, and based on the fact that mouse RIMBP2 is localized at the active zone (Grauel et.al. 2016), it is assumed that mouse RIMBP1 is also present at the active zone.. Experimental description: We generated antibodies against Drosophila RBP (DRBP) (epitopes in Fig. 1A), which stained presynapses at neuromuscular junctions (NMJs) (Fig. 1B, left). 12/4/2017 Pim: - There are a number of RBP isoforms listed in Uniprot. I selected the accession of the longest isoform (A0A0B4JDC9).

Annotated activities:
1. activity of Rbp [immunodetection assay, super-resolution microscopy: PMID 22174254]
   occurs in: presynaptic active zone cytoplasmic component (part of neuromuscular junction) [PMID 22174254]

Gene products: Rbp